Complex: DREAM transcriptional repressor complex, RBL2 variant
Organism: Homo sapiens
Complex Portal accession: CPX-7461
Also called: LINC complex; DP, RB-like, E2F, and MuvB complex; Dimerization partner, RB-like, E2F and multi-vulval class B complex; DRM complex

Mediates gene repression during the G0 phase and coordinates periodic gene expression with peaks during the G1/S and G2/M phases. In early G1, the complex binds to E2F, CHR, CDE (cell cycle-dependent element), and CLE (CHR-like element) promoter sites and represses more than 800 cell cycle-dependent genes in quiescent cells, mediating TP53 activity. In the late stage of G1, DREAM-specific protein separates from the MuvB core (LIN9, LIN37, LIN52, LIN53, and LIN54) and then binds to MYBB (P10244) in the S phase, e, to form the MMB complex which transactivates cell-cycle genes related to the S/G2/M phase.

Properties: DREAM formation requires the phosphorylation of MuvB protein LIN52 at serine residue 28 by the DYRK1A kinase (Q13627). Phosphorylated LIN52 binds the pocket domain of RBL1/2. It is probably that individual complexes contain only one E2F and one TFDP molecule and additional variants exist, but this is not yet clear.

Gene Ontology: negative regulation of DNA-templated transcription (GO:0045892); sequence-specific DNA binding (GO:0043565); DRM complex (GO:0070176); nucleus (GO:0005634); regulation of DNA-templated transcription (GO:0006355)

Components:
1. RBL2 (Retinoblastoma-like protein 2, UniProt Q08999)
2. RBBP4 (Histone-binding protein RBBP4, UniProt Q09028)
3. TFDP1 (Transcription factor Dp-1, UniProt Q14186)
4. TFDP2 (Transcription factor Dp-2, UniProt Q14188)
5. E2F5 (Transcription factor E2F5, UniProt Q15329)
6. E2F4 (Transcription factor E2F4, UniProt Q16254)
7. LIN52 (Protein lin-52 homolog, UniProt Q52LA3)
8. LIN9 (Protein lin-9 homolog, UniProt Q5TKA1)
9. LIN54 (Protein lin-54 homolog, UniProt Q6MZP7)
10. LIN37 (Protein lin-37 homolog, UniProt Q96GY3)

Reactome: R-HSA-1362264
PDB structures: 5TUU, 7n40
Evidence: biological system reconstruction evidence based on inference from background scientific knowledge used in manual assertion (ECO:0005547)
References: PMID 35082292, PMID 23842645